Biotin biosynthesis in Burkholderia vietnamiensis (strain G4 / LMG 22486) (Burkholderia cepacia (strain R1808))

Class: Cofactor biosynthesis

Member: 8-amino-7-oxononanoate synthase, gene bioF (Bcep1808_3027), UniProt A4JIB5, EC 2.3.1.47
  6-carboxyhexanoyl-[ACP] + L-alanine + H(+) = (8S)-8-amino-7-oxononanoate + holo-[ACP] + CO2 [RHEA:42288]
  Cofactors: pyridoxal 5'-phosphate
  Evidence for the pathway: by sequence model

Sub-pathway: biotin from 7,8-diaminononanoate
Step 1 of 2: ATP-dependent dethiobiotin synthetase BioD, gene bioD (Bcep1808_3028), UniProt A4JIB6, EC 6.3.3.3
  (7R,8S)-7,8-diammoniononanoate + CO2 + ATP = (4R,5S)-dethiobiotin + ADP + phosphate + 3 H(+) [RHEA:15805]
  Cofactors: Mg(2+)
  Location: Cytoplasm
  Evidence for the pathway: by sequence model
Step 2 of 2: Biotin synthase, gene bioB (Bcep1808_3029), UniProt A4JIB7, EC 2.8.1.6
  (4R,5S)-dethiobiotin + (sulfur carrier)-SH + 2 reduced [2Fe-2S]-[ferredoxin] + 2 S-adenosyl-L-methionine = (sulfur carrier)-H + biotin + 2 5'-deoxyadenosine + 2 L-methionine + 2 oxidized [2Fe-2S]-[ferredoxin] [RHEA:22060]
  Cofactors: [4Fe-4S] cluster, [2Fe-2S] cluster
  Evidence for the pathway: by sequence model
